phenylacetyl-AMP (cpd39679) in ModelSEED biochemistry

formula C18H19N5O8P, charge -1; SMILES Nc1ncnc2c1ncn2[C@@H]1O[C@H](COP(=O)([O-])OC(=O)Cc2ccccc2)[C@@H](O)[C@H]1O; InChIKey VUKDZGAUWUDQRZ-XKLVTHTNSA-M

ChEBI 188354

Formed in:
- ATP + H+ + Phenylacetic acid <=> PPi + phenylacetyl-AMP (rxn56773)
Consumed in:
- CoA + phenylacetyl-AMP <=> AMP + H+ + Phenylacetyl-CoA (rxn56774)